Curated chemical-gene interactions, Comparative Toxicogenomics Database
Organism: Danio rerio

The compound results in increased expression of mRNA:
- fbxo32 (PMID 19406843)

Interactions in context:
- geranylgeranyl pyrophosphate inhibits the reaction [the compound results in increased expression of FBXO32 mRNA] (PMID 19406843)
- geranylgeranyl pyrophosphate inhibits the reaction [the compound results in increased expression of FBXO32 protein] (PMID 19406843)

Compound: Lovastatin (MeSH D008148)
